Reaction: L-isoleucine + 2 L-methionine = Methionyl-Methionyl-Isoleucine + 2 H2O
Mass and charge balanced.

The same reaction in each source database:
- BiGG: L-Isoleucine + 2 L-Methionine = 2 H2O H2O + Methionyl-Methionyl-Isoleucine
- VMH: 2 Water + Methionyl-Methionyl-Isoleucine => 2 L-methionine + L-isoleucine

Names: Metabolism (Formation/Degradation) of MetMetIle

Source identifiers: BiGG METMETILEr, VMH METMETILEr
MetaNetX MNXR159600
